Reactions with no subsystem in Acinetobacter baumannii ATCC 17978 (part 2 of 9)
Subsystem of iACB23LX: Novel high-quality model of A. baumannii ATCC 17978 (BioModels MODEL2309120001), a genome-scale metabolic model of Acinetobacter baumannii ATCC 17978. It holds 1331 reactions and 608 genes.

149. Cardiolipin synthase (periplasmic, n-C18:0)
   2 Phosphatidylglycerol (dioctadecanoyl, n-C18:0) <=> Cardiolipin (tetraoctadecanoyl, n-C18:0) + Glycerol  (periplasm)
   Genes: YP_001085994.1

150. Cardiolipin hydrolase (periplasm, n-C18:0)
   Cardiolipin (tetraoctadecanoyl, n-C18:0) + H2O => H+ + 1,2-dioctadecanoyl-sn-glycerol 3-phosphate + Phosphatidylglycerol (dioctadecanoyl, n-C18:0)  (periplasm)

151. Phosphatidate phosphatase (periplasmic, n-C18:0)
   H2O + 1,2-dioctadecanoyl-sn-glycerol 3-phosphate => 1,2-Diacyl-sn-glycerol (dioctadecanoyl, n-C18:0) + Phosphate  (periplasm)

152. 1,2 diacylglycerol transport via flipping (periplasm to cytoplasm, n-C18:0)
   1,2-Diacyl-sn-glycerol (dioctadecanoyl, n-C18:0) [periplasm] => 1,2-Diacyl-sn-glycerol (dioctadecanoyl, n-C18:0) [cytosol]

153. Diacylglycerol kinase (n-C18:0)
   1,2-Diacyl-sn-glycerol (dioctadecanoyl, n-C18:0) + ATP => ADP + H+ + 1,2-dioctadecanoyl-sn-glycerol 3-phosphate  (cytosol)

154. CDP-diacylglycerol synthetase (n-C18:0), EC 2.7.7.41
   CTP + H+ + 1,2-dioctadecanoyl-sn-glycerol 3-phosphate => CDP-1,2-dioctadecanoylglycerol + Diphosphate  (cytosol)

155. Phosphatidylglycerol synthase (n-C18:0), EC 2.7.8.5
   CDP-1,2-dioctadecanoylglycerol + Glycerol 3-phosphate => CMP + Phosphatidylglycerophosphate (dioctadecanoyl, n-C18:0)  (cytosol)

156. Phosphatidylglycerophosphate transport via ABC system (n-C18:0, periplasm)
   ATP [cytosol] + H2O [cytosol] + Phosphatidylglycerophosphate (dioctadecanoyl, n-C18:0) [cytosol] => ADP [cytosol] + H+ [cytosol] + Phosphatidylglycerophosphate (dioctadecanoyl, n-C18:0) [periplasm] + Phosphate [cytosol]
   Genes: YP_001084564.1 or YP_001084584.1

157. Phosphatidylglycerol phosphate phosphatase (periplasm, n-C18:0), EC 3.1.3.27
   H2O [periplasm] + Phosphatidylglycerophosphate (dioctadecanoyl, n-C18:0) [periplasm] => Phosphatidylglycerol (dioctadecanoyl, n-C18:0) [periplasm] + Phosphate [periplasm] + H+ [cytosol]

158. Phospholipase A1 (phosphatidylglycerol, n-C18:0) (periplasm)
   H2O + Phosphatidylglycerol (dioctadecanoyl, n-C18:0) => 2-Acyl-sn-glycero-3-phosphoglycerol (n-C18:0) + H+ + Octadecanoate (n-C18:0)  (periplasm)

159. 2-Acyl-sn-glycero-3-phosphoglycerol (n-C18:0) transporter via facilitated diffusion (periplasm)
   2-Acyl-sn-glycero-3-phosphoglycerol (n-C18:0) [periplasm] => 2-Acyl-sn-glycero-3-phosphoglycerol (n-C18:0) [cytosol]
   Genes: YP_001085162.1

160. Phosphatidate transport via ABC system (n-C18:0, periplasm)
   ATP [cytosol] + H2O [cytosol] + 1,2-dioctadecanoyl-sn-glycerol 3-phosphate [cytosol] => ADP [cytosol] + H+ [cytosol] + 1,2-dioctadecanoyl-sn-glycerol 3-phosphate [periplasm] + Phosphate [cytosol]
   Genes: YP_001084564.1 or YP_001084584.1

161. Cardiolipin synthase (periplasmic, n-C12:0)
   2 Phosphatidylglycerol (didodecanoyl, n-C12:0) [periplasm] <=> Cardiolipin (tetradodecanoyl, n-C12:0) [periplasm] + Glycerol [periplasm] + 2 H+ [cytosol]
   Genes: YP_001085994.1

162. Cardiolipin hydrolase (periplasm, n-C12:0)
   Cardiolipin (tetradodecanoyl, n-C12:0) [periplasm] + H2O [periplasm] + 2 H+ [cytosol] => H+ [periplasm] + 1,2-didodecanoyl-sn-glycerol 3-phosphate [periplasm] + Phosphatidylglycerol (didodecanoyl, n-C12:0) [periplasm]

163. Phosphatidate phosphatase (periplasmic, n-C12:0)
   H2O [periplasm] + 1,2-didodecanoyl-sn-glycerol 3-phosphate [periplasm] => 1,2-Diacyl-sn-glycerol (didodecanoyl, n-C12:0) [periplasm] + Phosphate [periplasm] + H+ [cytosol]

164. 1,2 diacylglycerol transport via flipping (periplasm to cytoplasm, n-C12:0)
   1,2-Diacyl-sn-glycerol (didodecanoyl, n-C12:0) [periplasm] => 1,2-Diacyl-sn-glycerol (didodecanoyl, n-C12:0) [cytosol]

165. Diacylglycerol kinase (n-C12:0)
   1,2-Diacyl-sn-glycerol (didodecanoyl, n-C12:0) + ATP => ADP + 1,2-didodecanoyl-sn-glycerol 3-phosphate  (cytosol)

166. CDP-diacylglycerol synthetase (n-C12:0), EC 2.7.7.41
   CTP + 1,2-didodecanoyl-sn-glycerol 3-phosphate => CDP-1,2-didodecanoylglycerol + Diphosphate  (cytosol)

167. Phosphatidylglycerol synthase (n-C12:0), EC 2.7.8.5
   CDP-1,2-didodecanoylglycerol + Glycerol 3-phosphate + 2 H+ => CMP + Phosphatidylglycerophosphate (didodecanoyl, n-C12:0)  (cytosol)

168. Phosphatidylglycerophosphate transport via ABC system (n-C12:0, periplasm)
   ATP [cytosol] + H2O [cytosol] + Phosphatidylglycerophosphate (didodecanoyl, n-C12:0) [cytosol] => ADP [cytosol] + H+ [cytosol] + Phosphatidylglycerophosphate (didodecanoyl, n-C12:0) [periplasm] + Phosphate [cytosol]
   Genes: YP_001084564.1 or YP_001084584.1

169. Phosphatidylglycerol phosphate phosphatase (periplasm, n-C14:0), EC 3.1.3.27
   H2O [periplasm] + Phosphatidylglycerophosphate (didodecanoyl, n-C12:0) [periplasm] => Phosphatidylglycerol (didodecanoyl, n-C12:0) [periplasm] + Phosphate [periplasm] + 2 H+ [cytosol]

170. Phospholipase A1 (phosphatidylglycerol, n-C12:0) (periplasm)
   H2O + Phosphatidylglycerol (didodecanoyl, n-C12:0) => 2-Acyl-sn-glycero-3-phosphoglycerol (n-C12:0) + Dodecanoate (n-C12:0) + H+  (periplasm)

171. 2-Acyl-sn-glycero-3-phosphoglycerol (n-C12:0) transporter via facilitated diffusion (periplasm)
   2-Acyl-sn-glycero-3-phosphoglycerol (n-C12:0) [periplasm] => 2-Acyl-sn-glycero-3-phosphoglycerol (n-C12:0) [cytosol]

172. 2-acyl-glycerophospho-glycerol acyltransferase (n-C12:0)
   2-Acyl-sn-glycero-3-phosphoglycerol (n-C12:0) + ATP + Dodecanoate (n-C12:0) => AMP + Phosphatidylglycerol (didodecanoyl, n-C12:0) + Diphosphate  (cytosol)

173. Phosphatidylglycerol transport via ABC system (n-C12:0, periplasm)
   ATP [cytosol] + H2O [cytosol] + Phosphatidylglycerol (didodecanoyl, n-C12:0) [cytosol] => ADP [cytosol] + H+ [cytosol] + Phosphatidylglycerol (didodecanoyl, n-C12:0) [periplasm] + Phosphate [cytosol]
   Genes: YP_001084564.1 or YP_001084584.1

174. Dodecanoate transport via proton symport
   Dodecanoate (n-C12:0) [periplasm] + H+ [periplasm] => Dodecanoate (n-C12:0) [cytosol] + H+ [cytosol]
   Genes: YP_001086417.1

175. 2-acyl-glycerophospho-ethanolamine acyltransferase (n-C12:0)
   2-Acyl-sn-glycero-3-phosphoethanolamine (n-C12:0) + ATP + Dodecanoate (n-C12:0) => AMP + Phosphatidylethanolamine (didodecanoyl, n-C12:0) + Diphosphate  (cytosol)

176. Phosphatidylethanolamine transport via ABC system (n-C12:0, periplasm)
   ATP [cytosol] + H2O [cytosol] + Phosphatidylethanolamine (didodecanoyl, n-C12:0) [cytosol] => ADP [cytosol] + H+ [cytosol] + Phosphatidylethanolamine (didodecanoyl, n-C12:0) [periplasm] + Phosphate [cytosol]
   Genes: YP_001084564.1 or YP_001084584.1

177. Phospholipase A1 (phosphatidylethanolamine, n-C12:0) (periplasm)
   H2O + Phosphatidylethanolamine (didodecanoyl, n-C12:0) => 2-Acyl-sn-glycero-3-phosphoethanolamine (n-C12:0) + Dodecanoate (n-C12:0) + H+  (periplasm)

178. 2-Acyl-sn-glycero-3-phosphoethanolamine (n-C12:0) transporter via facilitated diffusion (periplasm)
   2-Acyl-sn-glycero-3-phosphoethanolamine (n-C12:0) [periplasm] => 2-Acyl-sn-glycero-3-phosphoethanolamine (n-C12:0) [cytosol]

179. Fatty-acid-CoA ligase (dodecanoate transport via vectoral Co-A coupling)
   ATP [cytosol] + CoA [cytosol] + Dodecanoate (n-C12:0) [periplasm] + H+ [periplasm] => AMP [cytosol] + Dodecanoyl-CoA (n-C12:0CoA) [cytosol] + H+ [cytosol] + Diphosphate [cytosol]
   Genes: YP_001084408.1

180. Acyl CoA dehydrogenase  dodecanoyl CoA
   Dodecanoyl-CoA (n-C12:0CoA) + NAD+ <=> H+ + NADH + Trans-Dodec-2-enoyl-CoA  (cytosol)
   Genes: YP_001086010.1

181. 3 hydroxyacyl Coa dehydratase   3R  3 hydroxydodecanoyl CoA
   (R)-3-Hydroxydodecanoyl-CoA <=> Trans-Dodec-2-enoyl-CoA + H2O  (cytosol)
   Genes: YP_001084847.1

182. Fatty-acid-CoA thioesterase (dodecanoate), EC 3.1.2.2
   Dodecanoyl-CoA (n-C12:0CoA) + H2O => CoA + Dodecanoate (n-C12:0) + H+  (cytosol)
   Genes: YP_001086089.1

183. Phosphatidate transport via ABC system (n-C12:0, periplasm)
   ATP [cytosol] + H2O [cytosol] + 1,2-didodecanoyl-sn-glycerol 3-phosphate [cytosol] => ADP [cytosol] + H+ [cytosol] + 1,2-didodecanoyl-sn-glycerol 3-phosphate [periplasm] + Phosphate [cytosol]
   Genes: YP_001084564.1 or YP_001084584.1

184. Cardiolipin synthase (periplasmic, n-C14:0)
   2 Phosphatidylglycerol (ditetradecanoyl, n-C14:0) <=> Cardiolipin (tetratetradecanoyl, n-C14:0) + Glycerol  (periplasm)
   Genes: YP_001085994.1

185. Cardiolipin hydrolase (periplasm, n-C14:0)
   Cardiolipin (tetratetradecanoyl, n-C14:0) + H2O => H+ + 1,2-ditetradecanoyl-sn-glycerol 3-phosphate + Phosphatidylglycerol (ditetradecanoyl, n-C14:0)  (periplasm)

186. Phosphatidate phosphatase (periplasmic, n-C14:0)
   H2O + 1,2-ditetradecanoyl-sn-glycerol 3-phosphate => 1,2-Diacyl-sn-glycerol (ditetradecanoyl, n-C14:0) + Phosphate  (periplasm)

187. 1,2 diacylglycerol transport via flipping (periplasm to cytoplasm, n-C14:0)
   1,2-Diacyl-sn-glycerol (ditetradecanoyl, n-C14:0) [periplasm] => 1,2-Diacyl-sn-glycerol (ditetradecanoyl, n-C14:0) [cytosol]

188. Diacylglycerol kinase (n-C14:0)
   1,2-Diacyl-sn-glycerol (ditetradecanoyl, n-C14:0) + ATP => ADP + H+ + 1,2-ditetradecanoyl-sn-glycerol 3-phosphate  (cytosol)

189. CDP-diacylglycerol synthetase (n-C14:0), EC 2.7.7.41
   CTP + H+ + 1,2-ditetradecanoyl-sn-glycerol 3-phosphate => CDP-1,2-ditetradecanoylglycerol + Diphosphate  (cytosol)

190. Phosphatidylglycerol synthase (n-C14:0)
   CDP-1,2-ditetradecanoylglycerol + Glycerol 3-phosphate + 2 H+ => CMP + Phosphatidylglycerophosphate (ditetradecanoyl, n-C14:0)  (cytosol)

191. Phosphatidylglycerophosphate transport via ABC system (n-C14:0, periplasm)
   ATP [cytosol] + H2O [cytosol] + Phosphatidylglycerophosphate (ditetradecanoyl, n-C14:0) [cytosol] => ADP [cytosol] + H+ [cytosol] + Phosphatidylglycerophosphate (ditetradecanoyl, n-C14:0) [periplasm] + Phosphate [cytosol]
   Genes: YP_001084564.1 or YP_001084584.1

192. Phosphatidylglycerol phosphate phosphatase (periplasm, n-C14:0)
   H2O [periplasm] + Phosphatidylglycerophosphate (ditetradecanoyl, n-C14:0) [periplasm] => Phosphatidylglycerol (ditetradecanoyl, n-C14:0) [periplasm] + Phosphate [periplasm] + 3 H+ [cytosol]

193. Phospholipase A1 (phosphatidylglycerol, n-C14:0) (periplasm)
   H2O + Phosphatidylglycerol (ditetradecanoyl, n-C14:0) => 2-Acyl-sn-glycero-3-phosphoglycerol (n-C14:0) + H+ + Tetradecanoate (n-C14:0)  (periplasm)

194. 2-Acyl-sn-glycero-3-phosphoglycerol (n-C14:0) transporter via facilitated diffusion (periplasm)
   2-Acyl-sn-glycero-3-phosphoglycerol (n-C14:0) [periplasm] => 2-Acyl-sn-glycero-3-phosphoglycerol (n-C14:0) [cytosol]

195. 2-acyl-glycerophospho-glycerol acyltransferase (n-C14:0)
   2-Acyl-sn-glycero-3-phosphoglycerol (n-C14:0) + ATP + Tetradecanoate (n-C14:0) => AMP + Phosphatidylglycerol (ditetradecanoyl, n-C14:0) + Diphosphate  (cytosol)

196. Phosphatidylglycerol transport via ABC system (n-C14:0, periplasm)
   ATP [cytosol] + H2O [cytosol] + Phosphatidylglycerol (ditetradecanoyl, n-C14:0) [cytosol] => ADP [cytosol] + H+ [cytosol] + Phosphatidylglycerol (ditetradecanoyl, n-C14:0) [periplasm] + Phosphate [cytosol]
   Genes: YP_001084564.1 or YP_001084584.1

197. Fatty-acid-CoA ligase (tetradecanoate transport via vectoral Co-A coupling)
   ATP [cytosol] + CoA [cytosol] + H+ [periplasm] + Tetradecanoate (n-C14:0) [periplasm] => AMP [cytosol] + H+ [cytosol] + Diphosphate [cytosol] + Tetradecanoyl-CoA (n-C14:0CoA) [cytosol]
   Genes: YP_001084408.1

198. Acyl-CoA dehydrogenase (tetradecanoyl-CoA), EC 1.3.99.3
   NAD+ + Tetradecanoyl-CoA (n-C14:0CoA) <=> H+ + NADH + Trans-Tetradec-2-enoyl-CoA  (cytosol)
   Genes: YP_001086010.1

199. 3 hydroxyacyl Coa dehydratase   3R  3 hydroxytetradecanoyl CoA
   (R)-3-hydroxytetradecanoyl-coa <=> H2O + Trans-Tetradec-2-enoyl-CoA  (cytosol)
   Genes: YP_001084847.1

200. Fatty-acid-CoA thioesterase (tetradecanoate), EC 3.1.2.2
   H2O + Tetradecanoyl-CoA (n-C14:0CoA) => CoA + H+ + Tetradecanoate (n-C14:0)  (cytosol)
   Genes: YP_001083967.1 or YP_001086089.1

201. Fatty acid  CoA ligase  tetradecanoate
   ATP + CoA + Tetradecanoate (n-C14:0) => AMP + Diphosphate + Tetradecanoyl-CoA (n-C14:0CoA)  (cytosol)
   Genes: YP_001084408.1

202. Tetradecanoate transport via proton symport
   H+ [periplasm] + Tetradecanoate (n-C14:0) [periplasm] => H+ [cytosol] + Tetradecanoate (n-C14:0) [cytosol]
   Genes: YP_001086417.1

203. Phosphatidate transport via ABC system (n-C14:0, periplasm)
   ATP [cytosol] + H2O [cytosol] + 1,2-ditetradecanoyl-sn-glycerol 3-phosphate [cytosol] => ADP [cytosol] + H+ [cytosol] + 1,2-ditetradecanoyl-sn-glycerol 3-phosphate [periplasm] + Phosphate [cytosol]
   Genes: YP_001084564.1 or YP_001084584.1

204. Cardiolipin synthase (periplasmic, n-C14:1)
   2 Phosphatidylglycerol (ditetradec-7-enoyl, n-C14:1) <=> Cardiolipin (tetratetradec-7-enoyl, n-C14:1) + Glycerol  (periplasm)
   Genes: YP_001085994.1

205. Cardiolipin hydrolase (periplasm, n-C14:1)
   Cardiolipin (tetratetradec-7-enoyl, n-C14:1) [periplasm] + H2O [periplasm] + H+ [cytosol] => H+ [periplasm] + 1,2-ditetradec-7-enoyl-sn-glycerol 3-phosphate [periplasm] + Phosphatidylglycerol (ditetradec-7-enoyl, n-C14:1) [periplasm]

206. Phosphatidate phosphatase (periplasmic, n-C14:1)
   H2O [periplasm] + 1,2-ditetradec-7-enoyl-sn-glycerol 3-phosphate [periplasm] => 1,2-Diacyl-sn-glycerol (ditetradec-7-enoyl, n-C14:1) [periplasm] + Phosphate [periplasm] + H+ [cytosol]

207. 1,2 diacylglycerol transport via flipping (periplasm to cytoplasm, n-C14:1)
   1,2-Diacyl-sn-glycerol (ditetradec-7-enoyl, n-C14:1) [periplasm] => 1,2-Diacyl-sn-glycerol (ditetradec-7-enoyl, n-C14:1) [cytosol]

208. Diacylglycerol kinase (n-C14:1)
   1,2-Diacyl-sn-glycerol (ditetradec-7-enoyl, n-C14:1) + ATP => ADP + 1,2-ditetradec-7-enoyl-sn-glycerol 3-phosphate  (cytosol)

209. CDP-diacylglycerol synthetase (n-C14:1), EC 2.7.7.41
   CTP + 1,2-ditetradec-7-enoyl-sn-glycerol 3-phosphate => CDP-1,2-ditetradec-7-enoylglycerol + Diphosphate  (cytosol)

210. Phosphatidylglycerol synthase (n-C14:1)
   CDP-1,2-ditetradec-7-enoylglycerol + Glycerol 3-phosphate + 2 H+ => CMP + Phosphatidylglycerophosphate (ditetradec-7-enoyl, n-C14:1)  (cytosol)

211. Phosphatidylglycerophosphate transport via ABC system (n-C14:1, periplasm)
   ATP [cytosol] + H2O [cytosol] + Phosphatidylglycerophosphate (ditetradec-7-enoyl, n-C14:1) [cytosol] => ADP [cytosol] + H+ [cytosol] + Phosphatidylglycerophosphate (ditetradec-7-enoyl, n-C14:1) [periplasm] + Phosphate [cytosol]
   Genes: YP_001084564.1 or YP_001084584.1

212. Phosphatidylglycerol phosphate phosphatase (periplasm, n-C14:1)
   H2O [periplasm] + Phosphatidylglycerophosphate (ditetradec-7-enoyl, n-C14:1) [periplasm] => Phosphatidylglycerol (ditetradec-7-enoyl, n-C14:1) [periplasm] + Phosphate [periplasm] + 3 H+ [cytosol]

213. Phospholipase A1 (phosphatidylglycerol, n-C14:1) (periplasm)
   H2O + Phosphatidylglycerol (ditetradec-7-enoyl, n-C14:1) => 2-Acyl-sn-glycero-3-phosphoglycerol (n-C14:1) + H+ + Tetradecenoate (n-C14:1)  (periplasm)

214. 2-Acyl-sn-glycero-3-phosphoglycerol (n-C14:1) transporter via facilitated diffusion (periplasm)
   2-Acyl-sn-glycero-3-phosphoglycerol (n-C14:1) [periplasm] => 2-Acyl-sn-glycero-3-phosphoglycerol (n-C14:1) [cytosol]

215. 2-acyl-glycerophospho-glycerol acyltransferase (n-C14:1)
   2-Acyl-sn-glycero-3-phosphoglycerol (n-C14:1) + ATP + Tetradecenoate (n-C14:1) => AMP + Phosphatidylglycerol (ditetradec-7-enoyl, n-C14:1) + Diphosphate  (cytosol)

216. Phosphatidylglycerol transport via ABC system (n-C14:1, periplasm)
   ATP [cytosol] + H2O [cytosol] + Phosphatidylglycerol (ditetradec-7-enoyl, n-C14:1) [cytosol] => ADP [cytosol] + H+ [cytosol] + Phosphatidylglycerol (ditetradec-7-enoyl, n-C14:1) [periplasm] + Phosphate [cytosol]
   Genes: YP_001084564.1 or YP_001084584.1

217. Fatty-acid-CoA ligase (tetradecenoate transport via vectoral Co-A coupling)
   ATP [cytosol] + CoA [cytosol] + H+ [periplasm] + Tetradecenoate (n-C14:1) [periplasm] + 3 H+ [cytosol] => AMP [cytosol] + Diphosphate [cytosol] + Tetradecenoyl-CoA (n-C14:1CoA) [cytosol]
   Genes: YP_001084408.1

218. Fatty-acid-CoA thioesterase (tetradecenoate)
   H2O + Tetradecenoyl-CoA (n-C14:1CoA) => CoA + 5 H+ + Tetradecenoate (n-C14:1)  (cytosol)
   Genes: YP_001086089.1

219. Phosphatidate transport via ABC system (n-C14:1, periplasm)
   ATP [cytosol] + H2O [cytosol] + 1,2-ditetradec-7-enoyl-sn-glycerol 3-phosphate [cytosol] => ADP [cytosol] + H+ [cytosol] + 1,2-ditetradec-7-enoyl-sn-glycerol 3-phosphate [periplasm] + Phosphate [cytosol]
   Genes: YP_001084564.1 or YP_001084584.1

220. Cardiolipin synthase (periplasmic, n-C16:1)
   2 Phosphatidylglycerol (dihexadec-9-enoyl, n-C16:1) <=> Cardiolipin (tetrahexadec-9-enoyl, n-C16:1) + Glycerol  (periplasm)
   Genes: YP_001085994.1

221. Cardiolipin hydrolase (periplasm, n-C16:1)
   Cardiolipin (tetrahexadec-9-enoyl, n-C16:1) [periplasm] + H2O [periplasm] + H+ [cytosol] => H+ [periplasm] + 1,2-dihexadec-9-enoyl-sn-glycerol 3-phosphate [periplasm] + Phosphatidylglycerol (dihexadec-9-enoyl, n-C16:1) [periplasm]

222. Phosphatidate phosphatase (periplasmic, n-C16:1)
   H2O [periplasm] + 1,2-dihexadec-9-enoyl-sn-glycerol 3-phosphate [periplasm] => 1,2-Diacyl-sn-glycerol (dihexadec-9-enoyl, n-C16:1) [periplasm] + Phosphate [periplasm] + H+ [cytosol]

223. 1,2 diacylglycerol transport via flipping (periplasm to cytoplasm, n-C16:1)
   1,2-Diacyl-sn-glycerol (dihexadec-9-enoyl, n-C16:1) [periplasm] => 1,2-Diacyl-sn-glycerol (dihexadec-9-enoyl, n-C16:1) [cytosol]

224. Diacylglycerol kinase (n-C16:1)
   1,2-Diacyl-sn-glycerol (dihexadec-9-enoyl, n-C16:1) + ATP => ADP + 1,2-dihexadec-9-enoyl-sn-glycerol 3-phosphate  (cytosol)

225. CDP-diacylglycerol synthetase (n-C16:1), EC 2.7.7.41
   CTP + 1,2-dihexadec-9-enoyl-sn-glycerol 3-phosphate => CDP-1,2-dihexadec-9-enoylglycerol + Diphosphate  (cytosol)

226. Phosphatidylglycerol synthase (n-C16:1), EC 2.7.8.5
   CDP-1,2-dihexadec-9-enoylglycerol + Glycerol 3-phosphate => CMP + Phosphatidylglycerophosphate (dihexadec-9-enoyl, n-C16:1)  (cytosol)

227. Phosphatidylglycerophosphate transport via ABC system (n-C16:1, periplasm)
   ATP [cytosol] + H2O [cytosol] + Phosphatidylglycerophosphate (dihexadec-9-enoyl, n-C16:1) [cytosol] => ADP [cytosol] + H+ [cytosol] + Phosphatidylglycerophosphate (dihexadec-9-enoyl, n-C16:1) [periplasm] + Phosphate [cytosol]
   Genes: YP_001084564.1 or YP_001084584.1

228. Phosphatidylglycerol phosphate phosphatase (periplasm, n-C16:1), EC 3.1.3.27
   H2O [periplasm] + Phosphatidylglycerophosphate (dihexadec-9-enoyl, n-C16:1) [periplasm] => Phosphatidylglycerol (dihexadec-9-enoyl, n-C16:1) [periplasm] + Phosphate [periplasm] + H+ [cytosol]

229. Phospholipase A1 (phosphatidylglycerol, n-C16:1) (periplasm)
   H2O [periplasm] + Phosphatidylglycerol (dihexadec-9-enoyl, n-C16:1) [periplasm] + H+ [cytosol] => 2-Acyl-sn-glycero-3-phosphoglycerol (n-C16:1) [periplasm] + H+ [periplasm] + Hexadecenoate (n-C16:1) [periplasm]

230. 2-Acyl-sn-glycero-3-phosphoglycerol (n-C16:1) transporter via facilitated diffusion (periplasm)
   2-Acyl-sn-glycero-3-phosphoglycerol (n-C16:1) [periplasm] => 2-Acyl-sn-glycero-3-phosphoglycerol (n-C16:1) [cytosol]
   Genes: YP_001085162.1

231. 2-acyl-glycerophospho-glycerol acyltransferase (n-C16:1)
   2-Acyl-sn-glycero-3-phosphoglycerol (n-C16:1) + ATP + Hexadecenoate (n-C16:1) => AMP + Phosphatidylglycerol (dihexadec-9-enoyl, n-C16:1) + Diphosphate + H+  (cytosol)

232. Phosphatidylglycerol transport via ABC system (n-C16:1, periplasm)
   ATP [cytosol] + H2O [cytosol] + Phosphatidylglycerol (dihexadec-9-enoyl, n-C16:1) [cytosol] => ADP [cytosol] + H+ [cytosol] + Phosphatidylglycerol (dihexadec-9-enoyl, n-C16:1) [periplasm] + Phosphate [cytosol]
   Genes: YP_001084564.1 or YP_001084584.1

233. Fatty-acid-CoA ligase (hexadecenoate transport via vectoral Co-A coupling)
   ATP [cytosol] + CoA [cytosol] + H+ [periplasm] + Hexadecenoate (n-C16:1) [periplasm] => AMP [cytosol] + H+ [cytosol] + Hexadecenoyl-CoA (n-C16:1CoA) [cytosol] + Diphosphate [cytosol]
   Genes: YP_001084408.1

234. Fatty-acid-CoA thioesterase (hexadecenoate)
   H2O + Hexadecenoyl-CoA (n-C16:1CoA) => CoA + H+ + Hexadecenoate (n-C16:1)  (cytosol)
   Genes: YP_001083967.1 or YP_001086089.1

235. Fatty acid  CoA ligase  hexadecenoate
   ATP + CoA + Hexadecenoate (n-C16:1) => AMP + Hexadecenoyl-CoA (n-C16:1CoA) + Diphosphate  (cytosol)
   Genes: YP_001084408.1

236. FAO11
   ATP + 8 CoA + 6 FAD + 7 H2O + Hexadecenoate (n-C16:1) + 7 NAD+ => 8 Acetyl-CoA + AMP + 6 FADH2 + 19 H+ + 7 NADH + Diphosphate  (cytosol)

237. B-ketoacyl synthetase (n-C18:1)
   Acetyl-CoA + 22 H+ + 8 Malonyl CoA + 15 NADPH => 8 CO2 + 9 CoA + 7 H2O + 15 NADP+ + Octadecenoate (n-C18:1)  (cytosol)
   Genes: YP_001083577.1 and YP_001084849.1

238. Fatty acid  CoA ligase  octadecenoate
   ATP + CoA + Octadecenoate (n-C18:1) => AMP + Octadecenoyl-CoA (n-C18:1CoA) + Diphosphate  (cytosol)
   Genes: YP_001084408.1

239. Fatty-acid-CoA thioesterase (octadecenoate)
   H2O + Octadecenoyl-CoA (n-C18:1CoA) => CoA + H+ + Octadecenoate (n-C18:1)  (cytosol)
   Genes: YP_001086089.1

240. B-ketoacyl synthetase (n-C14:0), EC 2.3.1.41
   Acetyl-CoA + 17 H+ + 6 Malonyl CoA + 12 NADPH => 6 CO2 + 7 CoA + 5 H2O + 12 NADP+ + Tetradecanoate (n-C14:0)  (cytosol)
   Genes: YP_001083577.1 and YP_001084849.1

241. B-ketoacyl synthetase (n-C16:1)
   Acetyl-CoA + 19 H+ + 7 Malonyl CoA + 13 NADPH => 7 CO2 + 8 CoA + 6 H2O + Hexadecenoate (n-C16:1) + 13 NADP+  (cytosol)
   Genes: YP_001083577.1 and YP_001084849.1

242. B-ketoacyl synthetase (palmitate, n-C16:0), EC 2.3.1.41, 2.3.1.85
   Acetyl-CoA + 20 H+ + 7 Malonyl CoA + 14 NADPH => 7 CO2 + 8 CoA + 6 H2O + Hexadecanoate (n-C16:0) + 14 NADP+  (cytosol)
   Genes: YP_001083577.1 or (YP_001083577.1 and YP_001084849.1)

243. Phosphatidylserine syntase (n-C16:1), EC 2.7.8.8
   CDP-1,2-dihexadec-9-enoylglycerol + L-Serine => CMP + Phosphatidylserine (dihexadec-9-enoyl, n-C16:1)  (cytosol)

244. Phosphatidylserine decarboxylase (n-C16:1), EC 4.1.1.65
   Phosphatidylserine (dihexadec-9-enoyl, n-C16:1) => CO2 + Phosphatidylethanolamine (dihexadec-9enoyl, n-C16:1)  (cytosol)

245. Phosphatidylethanolamine transport via ABC system (n-C16:1, periplasm)
   ATP [cytosol] + H2O [cytosol] + Phosphatidylethanolamine (dihexadec-9enoyl, n-C16:1) [cytosol] => ADP [cytosol] + H+ [cytosol] + Phosphatidylethanolamine (dihexadec-9enoyl, n-C16:1) [periplasm] + Phosphate [cytosol]
   Genes: YP_001084564.1 or YP_001084584.1

246. Phosphatidate transport via ABC system (n-C16:1, periplasm)
   ATP [cytosol] + H2O [cytosol] + 1,2-dihexadec-9-enoyl-sn-glycerol 3-phosphate [cytosol] => ADP [cytosol] + H+ [cytosol] + 1,2-dihexadec-9-enoyl-sn-glycerol 3-phosphate [periplasm] + Phosphate [cytosol]
   Genes: YP_001084564.1 or YP_001084584.1

247. Glycerol transport via diffusion (extracellular to periplasm)
   Glycerol [extracellular space] <=> Glycerol [periplasm]
   Genes: YP_001083918.1 or YP_001084067.1 or YP_001085857.1

248. Glycerol transport via channel (periplasm)
   Glycerol [cytosol] <=> Glycerol [periplasm]
   Genes: none (spontaneous)

249. FAS200
   3 H+ + Malonyl CoA + 2 NADPH + Octadecanoate (n-C18:0) => Arachidic acid + CO2 + CoA + H2O + 2 NADP+  (cytosol)

250. FASm220
   Arachidic acid + 3 H+ + (S)-Methylmalonyl-CoA + 2 NADPH => CO2 + CoA + H2O + Methyl behenic acid + 2 NADP+  (cytosol)

251. FASm240
   3 H+ + Methyl behenic acid + (S)-Methylmalonyl-CoA + 2 NADPH => CO2 + CoA + Dimethyl lignoceric acid + H2O + 2 NADP+  (cytosol)

252. FASm260
   Dimethyl lignoceric acid + 3 H+ + (S)-Methylmalonyl-CoA + 2 NADPH => CO2 + CoA + H2O + 2 NADP+ + Tri-methyl hexacosanoate  (cytosol)

253. FASm280
   3 H+ + (S)-Methylmalonyl-CoA + 2 NADPH + Tri-methyl hexacosanoate => CO2 + CoA + H2O + 2 NADP+ + Tetra-methyl octacosanoate  (cytosol)

254. PPDIMAS
   2 H+ + Phenolphtiocerol + 2 Tetra-methyl octacosanoate => 2 H2O + Phenol phthiocerol dimycocerosate (Mtb)  (cytosol)

255. Ppdima translocase
   Phenol phthiocerol dimycocerosate (Mtb) [cytosol] => Phenol phthiocerol dimycocerosate (Mtb) [extracellular space]
   Genes: YP_001085335.1

256. Glycine betaine CoA thioesterase
   Glycine betaine coenzyme A + H2O => CoA + Glycine betaine + 4 H+  (cytosol)

257. Glycine betaine demethylase
   Glycine betaine + H2O + O2 => N,N-Dimethylglycine + Formaldehyde + Hydrogen peroxide  (cytosol)
   Genes: YP_001084096.1

258. Dimethylglycine dehydrogenase
   N,N-Dimethylglycine + H2O + NAD+ <=> Formaldehyde + H+ + NADH + Sarcosine  (cytosol)
   Genes: YP_001083887.1

259. Formaldehyde extrusion pump
   Formaldehyde [cytosol] + H+ [periplasm] => Formaldehyde [extracellular space] + H+ [cytosol]
   Genes: YP_001085329.1 and YP_001085330.1 and YP_001085331.1

260. Formaldehyde transport via diffusion (periplasm)
   Formaldehyde [periplasm] <=> Formaldehyde [cytosol]
   Genes: none (spontaneous)

261. Formaldehyde extrusion  pp
   Formaldehyde [cytosol] + H+ [periplasm] => Formaldehyde [periplasm] + H+ [cytosol]
   Genes: YP_001083246.1

262. Sarcosine oxidase  tetrahydrofolate dependent
   O2 + Sarcosine + 5,6,7,8-Tetrahydrofolate => Glycine + Hydrogen peroxide + 5,10-Methylenetetrahydrofolate  (cytosol)

263. sarcosine:oxygen oxidoreductase
   H2O + O2 + Sarcosine => Hydrogen peroxide + Glyoxylate + Methylamine  (cytosol)
   Genes: YP_001083939.1

264. Methylamine:oxygen oxidoreductase (deaminating) (copper-containing), EC 1.4.3.21, 1.4.3.6
   Methylamine + H2O + O2 => Hydrogen peroxide + Ammonium + Formaldehyde  (cytosol)
   Genes: YP_001084883.1

265. Glycine betaine transport via proton antiport (periplasm)
   Glycine betaine [cytosol] + H+ [periplasm] => Glycine betaine [periplasm] + H+ [cytosol]
   Genes: YP_001085323.1

266. Glycine betaine transport via ABC system (periplasm)
   ATP [cytosol] + Glycine betaine [periplasm] + H2O [cytosol] => ADP [cytosol] + Glycine betaine [cytosol] + H+ [cytosol] + Phosphate [cytosol]
   Genes: YP_001085397.1

267. Glycine betaine transport via diffusion (extracellular to periplasm)
   Glycine betaine [extracellular space] <=> Glycine betaine [periplasm]

268. butyryl-[acyl-carrier protein]:S-adenosyl-L-methionine butyryltranserase (lactone-forming, methylthioadenosine-releasing)
   Butyryl-[acp]; + S-Adenosyl-L-methionine => N-Butyryl-L-homoserine lactone + Acyl carrier protein + 5-Methylthioadenosine  (cytosol)
   Genes: YP_001083198.1

269. Malonyl-coa methylation
   S-Adenosyl-L-methionine + Malonyl-[acyl-carrier protein] => S-Adenosyl-L-homocysteine + Malonyl-ACP methyl ester  (cytosol)
   Genes: YP_001083848.1

270. Malonyl-ACP methyl ester C-acyltransferase decarboxylating
   Malonyl-ACP methyl ester + H+ + Malonyl-[acyl-carrier protein] => 3-Ketoglutaryl-ACP methyl ester + Acyl carrier protein + CO2  (cytosol)
   Genes: YP_001083175.1 or YP_001083897.1

271. 3-Ketoglutaryl-ACP methyl ester reduction
   H+ + NADPH + 3-Ketoglutaryl-ACP methyl ester => 3-Hydroxyglutaryl-ACP methyl ester + NADP+  (cytosol)
   Genes: YP_001083858.1 or YP_001085090.1 or YP_001084439.1 or YP_001084887.1

272. 3-Hydroxyglutaryl-ACP methyl ester hydro-lyase
   3-Hydroxyglutaryl-ACP methyl ester => Enoylglutaryl-[acyl-carrier protein] methyl ester + H2O  (cytosol)
   Genes: YP_001084995.1

273. Enoylglutaryl-ACP methyl ester reduction
   Enoylglutaryl-[acyl-carrier protein] methyl ester + H+ + NADPH => Glutaryl-ACP methyl ester + NADP+  (cytosol)
   Genes: YP_001083589.1

274. Enoylglutaryl-ACP methyl ester C-acyltransferase decarboxylating
   Glutaryl-ACP methyl ester + H+ + Malonyl-[acyl-carrier protein] => 3-Ketopimeloyl-ACP methyl ester + Acyl carrier protein + CO2  (cytosol)
   Genes: YP_001083175.1 or YP_001083897.1

275. 3-Ketopimeloyl-ACP methyl ester reductase
   H+ + NADPH + 3-Ketopimeloyl-ACP methyl ester => 3-Hydroxypimeloyl-ACP methyl ester + NADP+  (cytosol)
   Genes: YP_001083858.1 or YP_001085090.1 or YP_001084439.1 or YP_001084887.1

276. 3-Hydroxypimeloyl-ACP methyl ester hydro-lyase
   3-Hydroxypimeloyl-ACP methyl ester => Enoylpimeloyl-[acyl-carrier protein] methyl ester + H2O  (cytosol)
   Genes: YP_001084995.1

277. 2-octaprenyl-6-hydroxyphenol methylase, EC 2.1.1.222
   2-Octaprenyl-6-hydroxyphenol + S-Adenosyl-L-methionine => 2-Octaprenyl-6-methoxyphenol + S-Adenosyl-L-homocysteine + H+  (cytosol)
   Genes: YP_001083133.1

278. Phosphatidate cytidylyltransferase
   2-Octaprenyl-6-methoxyphenol + H+ + NADPH + O2 => 2-Octaprenyl-6-methoxy-1,4-benzoquinol + H2O + NADP+  (cytosol)
   Genes: YP_001084074.1

279. 2-Octaprenyl-6-methoxy-benzoquinol methylase, EC 2.1.1.201
   2-Octaprenyl-6-methoxy-1,4-benzoquinol + S-Adenosyl-L-methionine => 2-Octaprenyl-3-methyl-6-methoxy- 1,4-benzoquinol + H+ + S-Adenosyl-L-homocysteine  (cytosol)
   Genes: YP_001083412.1